Reaction catalysed:
- Hydrolysis of proteins, but not Bz-Tyr-OEt, Ac-Phe-beta-naphthylester, or Bz-Arg-OEt

This is EC 3.4.21.67, endopeptidase So.
Other names: E.coli cytoplasmic proteinase
Class: Hydrolases (EC 3.-.-.-) > Acting on peptide bonds (peptidases) (EC 3.4.-.-) > Serine endopeptidases (EC 3.4.21.-)
Comments:
- Cytoplasmic peptidase.
- Inhibited by Tos-Phe-CH2Cl, but not by Tos-Lys-CH2Cl.
- Formerly EC 3.4.4.16 and EC 3.4.21.14.
